MetaCyc pathway class: L-cysteine Degradation

ModelSEED biochemistry holds 9 reactions in this class.

Broader classes: Proteinogenic Amino Acid Degradation; Amino Acid Degradation; Degradation/Utilization/Assimilation

Pathways whose reactions all fall in this class (3):
- L-cysteine degradation I (3 reactions)
- L-cysteine degradation II (3 reactions)
- L-cysteine degradation III (3 reactions)